Pathway figure: Redox Regulation by AMPK
Paper: Critical role of AMPK in redox regulation under glucose starvation. Yi Ren, et al. Redox Biol. 2019 Jul;25:101154. PMC6859544, Fig. 3

Caption: Redox Regulation by AMPK. A schematic diagram showing the redox regulation by AMPK signaling pathway. Major biological pathways are shown in the yellow boxes. Enzymes that promote antioxidant effects are labeled green, whereas enzymes that promote fatty acid synthesis are labeled red. Green arrows indicate the positive regulation. Red blunt ends indicate the negative regulation. Abbreviations used in the figure: C, cysteine oxidation; T, threonine phosphorylation; 2DG, 2-deoxyglucose; ACC, acetyl-CoA carboxylase; AICAR, 5-aminoimidazole-4-carboxamide ribonucleotide; AMPK, 5′ AMP-activated protein kinase; CaMKKβ, calcium/calmodulin-dependent protein kinase kinase β; GSH, reduced glutathione; GSSG, oxidized glutathione; LKB1, liver kinase B1; NADP+, nicotinamide adenine dinucleotide phosphate; NADPH, reduced nicotinamide adenine dinucleotide phosphate; NRF2, nuclear factor (erythroid-derived 2)-like 2; PGC-1α, peroxisome proliferator-activated receptor γ coactivator 1-α; ROS, reactive oxygen species; SREBP, sterol regulatory element binding protein.
